Adgre5 (MGI:MGI:1347095)
Organism: Mus musculus
Type: Gene Ontology causal activity model

Annotated activities:
- Adgre5 has transmembrane signaling receptor activity [author statement supported by traceable reference: PMID 10501980]
Other statements:
- Adgre5 (located in membrane) [author statement supported by traceable reference: PMID 10501980]